Reaction: ({[(mannosyl),(phosphoethanolaminyl)]-dimannosyl},{phosphoethanolaminyl})-mannosyl-glucosaminyl-acylphosphatidylinositol (M4B) + Glycophosphatidylinositol (GPI)-anchored protein precursor = ({[(mannosyl),(phosphoethanolaminyl)]-dimannosyl},{phosphoethanolaminyl})-mannosyl-glucosaminyl-acylphosphatidylinositol-Protein (M4B) + Glycophosphatidylinositol (GPI) signal sequence (C-terminal peptide)
Not balanced or not checked.
Compounds:
- ({[(mannosyl),(phosphoethanolaminyl)]-dimannosyl},{phosphoethanolaminyl})-mannosyl-glucosaminyl-acylphosphatidylinositol (M4B) (MNXM163071; biggM:mem2emgacpail_cho)
- Glycophosphatidylinositol (GPI)-anchored protein precursor (MNXM7401; biggM:pre_prot)
- ({[(mannosyl),(phosphoethanolaminyl)]-dimannosyl},{phosphoethanolaminyl})-mannosyl-glucosaminyl-acylphosphatidylinositol-Protein (M4B) (MNXM165396; biggM:mem2emgacpail_prot_cho)
- Glycophosphatidylinositol (GPI) signal sequence (C-terminal peptide) (MNXM6283; biggM:gpi_sig)

The same reaction in each source database:
- BiGG: Glycophosphatidylinositol (GPI) signal sequence (C-terminal peptide) + ({[(mannosyl),(phosphoethanolaminyl)]-dimannosyl},{phosphoethanolaminyl})-mannosyl-glucosaminyl-acylphosphatidylinositol-Protein (M4B) = Glycophosphatidylinositol (GPI)-anchored protein precursor + ({[(mannosyl),(phosphoethanolaminyl)]-dimannosyl},{phosphoethanolaminyl})-mannosyl-glucosaminyl-acylphosphatidylinositol (M4B)

Names: M4B transamidase, endoplasmic reticulum

Source identifiers: BiGG M4BTAer_cho
MetaNetX MNXR101317
